MNXR107056: Creatinase

Reaction: urea (MNXM117) + sarcosine (MNXM300) = creatine (MNXM728947) + H2O (WATER)
Mass and charge balanced.
EC numbers: 3.5.3.3 (creatinase)

The same reaction in each source database:
- BiGG CREAT (Creatinase): Sarcosine C3H7NO2 + Urea CH4N2O = H2O H2O + Creatine cytosol
- KEGG R01566 (creatine amidinohydrolase): Creatine + H2O <=> Sarcosine + Urea
- MetaCyc CREATINASE-RXN: H2O + creatine => urea + sarcosine
- Rhea 22456: creatine + H2O = sarcosine + urea
- ModelSEED rxn01142 (Creatine amidinohydrolase; R01566; creatinase; creatine amidinohydrolase): H2O + Creatine = Urea + Sarcosine
- VMH CREADNH: Water + creatine => Urea + Sarcosine
